A KEGG BRITE hierarchy (part 1 of 11)

G Protein-coupled receptors
Rhodopsin family
  Acetylcholine (muscarinic)
    CHRM [HSA:1128 1129 1131 1132 1133] [KO:K04129 K04130 K04131 K04132 K04133]
      D08389 Pirenzepine (USAN/INN)
      D01297 Pirenzepine hydrochloride (USAN)
      D05276 Pirenzepine hydrochloride hydrate (JP19)
      D08160 Mebeverine (INN)
      D04868 Mebeverine hydrochloride (USAN)
      D07821 Dihexyverine (INN)
      D03824 Dihexyverine hydrochloride (USAN)
      D07079 Difemerine (INN)
      D08382 Piperidolate (INN)
      D01165 Piperidolate hydrochloride (JAN)
      D03088 Benzilonium bromide (USAN/INN)
      D07081 Penthienate bromide (NF XIII)
      D00481 Propantheline bromide (JP19/USP/INN)
      D07083 Otilonium bromide (INN)
      D00721 Methanthelinium bromide (INN)
      D05535 Poldine methylsulfate (USAN)
      D00720 Mepenzolate bromide (JP19/INN)
      D01532 Bevonium methylsulfate (JAN)
      D07084 Pipenzolate bromide (INN)
      D01201 Tiemonium iodide (JAN/INN)
      D01377 Prifinium bromide (JAN/INN)
      D02535 Timepidium bromide hydrate (JP19)
      D07070 Fenpiverinium bromide (INN)
      D01538 Valethamate bromide (JAN)
      D00113 Atropine (USP)
      D02069 Atropine sulfate (JP19/USP)
      D00147 Hyoscyamine (USP)
      D00719 Hyoscyamine sulfate (USP)
      D01648 Hyoscyamine methylbromide (JAN)
      D04479 Hyoscyamine hydrobromide (USP)
      D01451 Scopolamine butylbromide (JP19)
      D01077 Methylatropine nitrate (USAN)
      D03814 Atropine methylbromide (JAN)
      D01976 N-Methylscopolamine methylsulfate (JAN)
      D07951 Fentonium bromide (INN)
      D07099 Cimetropium bromide (JAN/INN)
      D02070 Homatropine methylbromide (USP)
      D00138 Scopolamine (INN)
      D02071 Scopolamine hydrobromide (USP)
      D10939 Glycopyrronium tosylate (USAN)
      D00465 Oxybutynin (USAN/INN)
      D00722 Oxybutynin chloride (USP)
      D08441 Propiverine (INN)
      D01007 Propiverine hydrochloride (JP19)
      D00765 Rocuronium bromide (JAN/USP/INN)
      D08418 Pridinol (INN)
      D02064 Pridinol mesilate (JAN)
      D08419 Pridinol hydrochloride
      D08638 Trihexyphenidyl (INN)
      D00787 Trihexyphenidyl hydrochloride (JP19/USP)
      D00779 Biperiden (JAN/USP/INN)
      D02246 Biperiden hydrochloride (JP19/USP)
      D02247 Biperiden lactate (JAN/USP)
      D08209 Metixene (INN)
      D01871 Methixene hydrochloride (USAN)
      D08425 Procyclidine (INN)
      D00782 Procyclidine hydrochloride (USP)
      D08426 Profenamine (INN)
      D01118 Profenamine hydrochloride (JAN)
      D03276 Profenamine hibenzate (JAN)
      D03711 Dexetimide (USAN/INN)
      D07804 Dexetimide hydrochloride
      D07301 Phenglutarimide (INN)
      D08157 Mazaticol (INN)
      D03264 Mazaticol hydrochloride hydrate (JAN)
      D07302 Bornaprine (INN)
      D07303 Tropatepine (INN)
      D08653 Tropatepine hydrochloride
      D07511 Benzatropine (INN)
      D00778 Benztropine mesylate (USP)
      D04087 Ethybenztropine (USAN)
      D00270 Chlorpromazine (USP/INN)
      D00789 Chlorpromazine hydrochloride (JP19/USP)
      D03274 Chlorpromazine hibenzate (JAN)
      D04034 Chlorpromazine phenolphthalinate (JAN)
      D09819 Chlorpromazine tannate (JAN)
      D11383 Blarcamesine (USAN/INN)
      D11549 Blarcamesine hydrochloride (USAN)
      D00524 Carbachol (JAN/USP/INN)
      D01000 Bethanechol chloride (JP19/USP)
      D07349 Choline alfoscerate (INN)
      D02212 Ipratropium bromide (USP)
      D01946 Oxitropium bromide (JAN/INN)
      D08837 Aclidinium bromide (JAN/USAN/INN)
      D10181 Umeclidinium bromide (JAN/USAN)
      D00999 Acetylcholine chloride (JP19/USP/INN)
      D07759 Cyclopentolate (INN)
      D01002 Cyclopentolate hydrochloride (JP19/USP)
      D01004 Homatropine hydrobromide (JP19/USP)
      D00397 Tropicamide (JP19/USP/INN)
      D04970 Methacholine chloride (JAN/USP/INN)
      D00232 Anisotropine methylbromide (USAN)
      D00715 Methscopolamine bromide (USP)
      D00716 Clidinium bromide (USP/INN)
      D01175 Carpronium chloride (JAN/INN)
      D01231 Piroheptine hydrochloride (JAN)
      D01315 Methylbenactyzium bromide (JP19/INN)
      D01318 Diphenidol hydrochloride (USAN)
      D01359 Etomidoline (JAN/INN)
      D01463 Diponium bromide (JAN/INN)
      D01491 Butropium bromide (JP19/INN)
      D01521 Pipethanate hydrochloride (JAN)
      D01600 Diphenylpiperidinomethyldioxolan iodide (JAN)
      D01815 Oxapium iodide (JP19/INN)
      D01955 Aclatonium napadisilate (JAN)
      D01987 Pipethanate ethobromide (JAN)
      D02417 Flutropium bromide (JAN)
      D02603 Diethazine hydrochloride
      D03011 Atropine oxide hydrochloride (USAN)
      D03076 Benapryzine hydrochloride (USAN)
      D03087 Benzetimide hydrochloride (USAN)
      D03858 Diphenidol (USAN/INN)
      D03859 Diphenidol pamoate (USAN)
      D03970 Elantrine (USAN)
      D03979 Elucaine (USAN)
      D04116 Eucatropine hydrochloride (USP XXXII)
      D04434 Heteronium bromide (USAN/INN)
      D05012 Metoquizine (USAN/INN)
      D05035 Milameline hydrochloride (USAN)
      D05360 Parapenzolate bromide (USAN/INN)
      D05418 Pentapiperium methylsulfate (USAN)
      D05452 Phencarbamide (USAN)
      D05628 Propenzolate hydrochloride (USAN)
      D05703 Rapacuronium bromide (USAN/INN)
      D06015 Tazomeline citrate (USAN)
      D06061 Tematropium methylsulfate (USAN)
      D06175 Tofenacin hydrochloride (USAN)
      D06192 Toquizine (USAN)
      D06217 Triampyzine sulfate (USAN)
      D07477 Atropine oxide (INN)
      D07513 Benzetimide (INN)
      D07823 Diethazine (INN)
      D08384 Pipethanate (INN)
      D08395 Piroheptine (INN)
      D08595 Tiemonium methylsulfate
      D09402 Darotropium bromide (USAN/INN)
      D09752 Carpronium chloride hydrate (JAN)
      D10180 Umeclidinium (USAN)
      D10545 Batefenterol (USAN)
      D10546 Batefenterol succinate (USAN)
    CHRM1 [HSA:1128] [KO:K04129]
      D08325 Oxyphencyclimine (INN)
      D01006 Oxyphencyclimine hydrochloride (JAN)
      D07820 Dicycloverine (INN)
      D00717 Dicyclomine hydrochloride (JAN/USP)
      D06877 Oxyphenonium bromide (INN)
      D00723 Tridihexethyl chloride (BAN)
      D06273 Imidafenacin (JAN/INN)
      D02750 Aceclidine (USAN/INN)
      D13152 Aceclidine hydrochloride
      D02876 Alvameline maleate (USAN)
      D04057 Esoxybutynin chloride (USAN)
      D05779 Sabcomeline hydrochloride (USAN)
      D06000 Talsaclidine fumarate (USAN)
      D06330 Xanomeline (USAN)
      D06331 Xanomeline tartrate (USAN)
      D11098 Telenzepine hydrochloride hydrate (JAN)
      D13252 Betovumeline (USAN/INN)
    CHRM2 [HSA:1129] [KO:K04130]
      D08325 Oxyphencyclimine (INN)
      D01006 Oxyphencyclimine hydrochloride (JAN)
      D07820 Dicycloverine (INN)
      D00717 Dicyclomine hydrochloride (JAN/USP)
      D00723 Tridihexethyl chloride (BAN)
      D07853 Dimetindene (INN)
      D01103 Trospium chloride (JAN/USP/INN)
      D07226 Fesoterodine (INN)
      D08923 Fesoterodine fumarate (JAN/USAN)
      D02292 Gallamine triethiodide (USP)
      D00525 Pilocarpine (JAN/USP)
      D02200 Pilocarpine hydrochloride (JP19/USP)
      D05478 Pilocarpine nitrate (USP)
      D08376 Pilocarpine borate
      D02876 Alvameline maleate (USAN)
      D04057 Esoxybutynin chloride (USAN)
    CHRM3 [HSA:1131] [KO:K04131]
      D08325 Oxyphencyclimine (INN)
      D01006 Oxyphencyclimine hydrochloride (JAN)
      D07078 Rociverine (INN)
      D07820 Dicycloverine (INN)
      D00717 Dicyclomine hydrochloride (JAN/USP)
      D00540 Glycopyrrolate (USP)
      D00723 Tridihexethyl chloride (BAN)
      D01005 Isopropamide iodide (JAN/USP/INN)
      D01003 Hexocyclium metilsulfate (INN)
      D06878 Diphemanil metilsulfate (INN)
      D00193 Dexpanthenol (USP/INN)
      D10938 Glycopyrronium (USAN)
      D10989 Sofpironium bromide (JAN/USAN/INN)
      D00646 Tolterodine (USAN/INN)
      D01148 Tolterodine tartrate (JAN/USP)
      D08522 Solifenacin (INN)
      D01269 Solifenacin succinate (JAN/USAN/INN)
      D01103 Trospium chloride (JAN/USP/INN)
      D03654 Darifenacin (USAN/INN)
      D01699 Darifenacin hydrobromide (JAN/USAN)
      D07226 Fesoterodine (INN)
      D08923 Fesoterodine fumarate (JAN/USAN)
      D10853 Desfesoterodine (INN)
      D06273 Imidafenacin (JAN/INN)
      D00525 Pilocarpine (JAN/USP)
      D02200 Pilocarpine hydrochloride (JP19/USP)
      D05478 Pilocarpine nitrate (USP)
      D08376 Pilocarpine borate
      D07667 Cevimeline (INN)
      D00661 Cevimeline hydrochloride (USAN)
      D01929 Tiotropium bromide hydrate (JAN)
      D10978 Revefenacin (USAN/INN)
      D01875 Tiquizium bromide (JAN/INN)
      D02876 Alvameline maleate (USAN)
      D04057 Esoxybutynin chloride (USAN)
      D11900 Navafenterol (USAN)
      D11901 Navafenterol saccharinate (USAN)
    CHRM4 [HSA:1132] [KO:K04132]
      D06330 Xanomeline (USAN)
      D06331 Xanomeline tartrate (USAN)
      D12468 Emraclidine (USAN/INN)
      D13221 Direclidine (USAN/INN)
      D13222 Direclidine citrate (USAN)
      D13252 Betovumeline (USAN/INN)
  Adrenaline
    ADRA1 [HSA:148 147 146] [KO:K04135 K04136 K04137]
      D00095 Epinephrine (USP/INN)
      D00996 Epinephrine hydrochloride (JAN)
      D02149 Epinephrine bitartrate (USP)
      D02774 Adrenalone (USAN/INN)
      D07560 Adrenalone hydrochloride
      D02910 Amiodarone (USAN/INN)
      D00636 Amiodarone hydrochloride (JP19/USP)
      D02537 Dronedarone (INN)
      D03914 Dronedarone hydrochloride (USP)
      D07931 Etilefrine (INN)
      D01573 Etilefrine hydrochloride (JP19)
      D00076 Noradrenaline (JP19)
      D05206 Norepinephrine bitartrate (USP)
      D08284 Norepinephrine hydrochoride
      D09794 Norepinephrine hydrochloride (JAN)
      D08286 Norfenefrine (INN)
      D01405 Norfenefrine hydrochloride (JAN)
      D08365 Phenylephrine (INN)
      D00511 Phenylephrine hydrochloride (JP19/USP)
      D08366 Phenylephrine tartrate
      D08966 Phenylephrine bitartrate (USP)
      D08192 Metaraminol (INN)
      D01019 Metaraminol bitartrate (JAN/USP)
      D08201 Methoxamine (BAN)
      D01020 Methoxamine hydrochloride (JAN)
      D08220 Midodrine (INN)
      D01307 Midodrine hydrochloride (JP19/USP)
      D00124 Ephedrine (USP)
      D01386 Ephedrine hydrochloride (JP19/USP)
      D04018 Ephedrine sulfate (USP)
      D01277 Droxidopa (JP19/USAN/INN)
      D08411 Prazosin (INN)
      D00609 Prazosin hydrochloride (JP19/USP)
      D04531 Indoramin (USAN/INN)
      D04532 Indoramin hydrochloride (USAN)
      D08212 Trimazosin (INN)
      D06234 Trimazosin hydrochloride (USAN)
      D07874 Doxazosin (INN)
      D00608 Doxazosin mesylate (USP)
      D01333 Urapidil (JP19/INN)
      D08662 Urapidil hydrochloride
      D08362 Phentolamine (INN)
      D00509 Phentolamine mesylate (USP)
      D08614 Tolazoline (INN)
      D00997 Tolazoline hydrochloride (JAN/USP)
      D02268 Ergoloid mesylates (USP)
      D01290 Nicergoline (JP19/USAN/INN)
      D08271 Nicergoline tartrate
      D07834 Dihydroergocristine (BAN)
      D07833 Dihydroergocristine mesilate (BAN)
      D08358 Phenoxybenzamine (INN)
      D00507 Phenoxybenzamine hydrochloride (USP)
      D08239 Moxisylyte (INN)
      D01571 Moxisylyte hydrochloride (JAN)
      D08064 Ifenprodil (INN)
      D01445 Ifenprodil tartrate (JP19)
      D01369 Bevantolol hydrochloride (JAN/USAN)
      D08106 Labetalol (INN)
      D00600 Labetalol hydrochloride (JP19/USP)
      D00255 Carvedilol (JP19/USP/INN)
      D03415 Carvedilol phosphate (USAN)
      D08207 Methylergometrine (INN)
      D00680 Methylergonovine maleate (USP)
      D07906 Ergotamine (INN)
      D07905 Ergometrine (INN)
      D01163 Ergonovine maleate (USP)
      D08560 Tamsulosin (INN)
      D01024 Tamsulosin hydrochloride (JP19/USP)
      D08569 Terazosin (INN)
      D00610 Terazosin hydrochloride (USP)
      D11585 Terazosin hydrochloride anhydrous
      D00679 Ergotamine tartrate (JP19/USP)
      D01485 Propericiazine (JAN)
      D00308 Droperidol (JP19/USP/INN)
      D00454 Olanzapine (JAN/USP/INN)
      D06623 Olanzapine pamoate (USAN)
      D08257 Nefazodone (INN)
      D00819 Nefazodone hydrochloride (USP)
      D08578 Tetryzoline (INN)
      D00756 Tetrahydrozoline nitrate (JAN)
      D01023 Tetrahydrozoline hydrochloride (JAN/USP)
      D08684 Xylometazoline (INN)
      D00757 Xylometazoline hydrochloride (USP)
      D08253 Naphazoline (INN)
      D00743 Naphazoline hydrochloride (JP19/USP)
      D01021 Naphazoline nitrate (JP19)
      D08624 Tramazoline (INN)
      D01347 Tramazoline hydrochloride (JAN/USAN)
      D08368 Phenylpropanolamine (INN)
      D01224 Phenylpropanolamine hydrochloride (JAN/USP)
      D05466 Phenylpropanolamine polistirex (USAN)
      D08449 Pseudoephedrine (INN)
      D00485 Pseudoephedrine hydrochloride (USP)
      D05648 Pseudoephedrine polistirex (USAN)
      D05649 Pseudoephedrine sulfate (USP)
      D02349 Dipivefrin (USAN)
      D01017 Dipivefrin hydrochloride (USP)
      D08115 Levobunolol (INN)
      D01025 Levobunolol hydrochloride (JAN/USP)
      D07775 Dapiprazole (INN)
      D03648 Dapiprazole hydrochloride (USAN)
      D00607 Guanadrel sulfate (USAN)
      D01171 Monatepil maleate (JAN/USAN)
      D01444 Bunitrolol hydrochloride (JAN)
      D01469 Amosulalol hydrochloride (JP19)
      D01674 Naftopidil (JP19/INN)
      D01691 Nipradilol (JAN/INN)
      D01830 Arotinolol hydrochloride (JP19)
      D01887 Bunazosin hydrochloride (JP19)
      D01952 L-Methylephedrine hydrochloride (JAN)
      D02109 dl-Methylephedrine hydrochloride (JP19)
      D02568 Flesinoxan (INN)
      D02901 Amidephrine mesylate (USAN)
      D03887 Domazoline fumarate (USAN)
      D04026 Epinephryl borate (USP)
      D05228 Octodrine (USAN/INN)
      D05395 Pelanserin hydrochloride (USAN)
      D05637 Propylhexedrine (USP/INN)
      D05688 Racepinephrine (USP/INN)
      D05689 Racepinephrine hydrochloride (USP)
      D07451 Amosulalol (INN)
      D07465 Arotinolol (INN)
      D07550 Bunazosin (INN)
      D08029 Guanadrel (INN)
      D08206 Methylephedrine (BAN)
      D08444 Propylhexedrine hydrochloride
      D08982 Racephedrine hydrochloride (USAN)
      D09842 dl-Methylephedrine saccharinate (JAN)
      D12934 Dibutepinephrine (USAN/INN)
      D12935 Dibutepinephrine hydrochloride (USAN)
    ADRA1A [HSA:148] [KO:K04135]
      D07097 Isometheptene mucate (USP)
      D08322 Oxymetazoline (INN)
      D01022 Oxymetazoline hydrochloride (JAN/USP)
      D07124 Alfuzosin (INN)
      D01692 Alfuzosin hydrochloride (JAN/USAN)
      D01965 Silodosin (JP19/INN)
      D04184 Fiduxosin hydrochloride (USAN)
      D06380 Zolertine hydrochloride (USAN)
      D06394 Dabuzalgron hydrochloride (USAN)
      D09784 Garomefrine hydrochloride (JAN)
    ADRA1D [HSA:146] [KO:K04137]
      D06380 Zolertine hydrochloride (USAN)
    ADRA2 [HSA:150 151 152] [KO:K04138 K04139 K04140]
      D00095 Epinephrine (USP/INN)
      D00996 Epinephrine hydrochloride (JAN)
      D02149 Epinephrine bitartrate (USP)
      D07931 Etilefrine (INN)
      D01573 Etilefrine hydrochloride (JP19)
      D00076 Noradrenaline (JP19)
      D05206 Norepinephrine bitartrate (USP)
      D08284 Norepinephrine hydrochoride
      D09794 Norepinephrine hydrochloride (JAN)
      D08192 Metaraminol (INN)
      D01019 Metaraminol bitartrate (JAN/USP)
      D00124 Ephedrine (USP)
      D01386 Ephedrine hydrochloride (JP19/USP)
      D04018 Ephedrine sulfate (USP)
      D01277 Droxidopa (JP19/USAN/INN)
      D08205 Methyldopa (INN)
      D00405 Methyldopa (USP)
      D00281 Clonidine (JAN/USP/INN)
      D00604 Clonidine hydrochloride (JP19/USP)
      D05087 Moxonidine (USAN/INN)
      D08482 Rilmenidine (INN)
      D01603 Bethanidine sulfate (JAN/USAN)
      D08362 Phentolamine (INN)
      D00509 Phentolamine mesylate (USP)
      D08614 Tolazoline (INN)
      D00997 Tolazoline hydrochloride (JAN/USP)
      D02268 Ergoloid mesylates (USP)
      D07834 Dihydroergocristine (BAN)
      D07833 Dihydroergocristine mesilate (BAN)
      D08358 Phenoxybenzamine (INN)
      D00507 Phenoxybenzamine hydrochloride (USP)
      D07540 Brimonidine (INN)
      D02076 Brimonidine tartrate (JAN/USAN)
      D08207 Methylergometrine (INN)
      D00680 Methylergonovine maleate (USP)
      D07905 Ergometrine (INN)
      D01163 Ergonovine maleate (USP)
      D08685 Yohimbine (DCF)
      D06671 Yohimbine hydrochloride (USP)
      D08611 Tizanidine (INN)
      D00776 Tizanidine hydrochloride (JP19/USP)
      D00270 Chlorpromazine (USP/INN)
      D00789 Chlorpromazine hydrochloride (JP19/USP)
      D03274 Chlorpromazine hibenzate (JAN)
      D04034 Chlorpromazine phenolphthalinate (JAN)
      D09819 Chlorpromazine tannate (JAN)
      D00283 Clozapine (JAN/USP/INN)
      D00514 Dexmedetomidine (USAN/INN)
      D01205 Dexmedetomidine hydrochloride (JAN/USP)
      D08216 Mianserin (INN)
      D01358 Mianserin hydrochloride (JAN/USAN)
      D00563 Mirtazapine (JAN/USP/INN)
      D11056 Mirtazapine hydrate (JAN)
      D08141 Lofexidine (INN)
      D04765 Lofexidine hydrochloride (USAN)
      D08684 Xylometazoline (INN)
      D00757 Xylometazoline hydrochloride (USP)
      D08624 Tramazoline (INN)
      D01347 Tramazoline hydrochloride (JAN/USAN)
      D08368 Phenylpropanolamine (INN)
      D01224 Phenylpropanolamine hydrochloride (JAN/USP)
      D05466 Phenylpropanolamine polistirex (USAN)
      D08449 Pseudoephedrine (INN)
      D00485 Pseudoephedrine hydrochloride (USP)
      D05648 Pseudoephedrine polistirex (USAN)
      D05649 Pseudoephedrine sulfate (USP)
      D02349 Dipivefrin (USAN)
      D01017 Dipivefrin hydrochloride (USP)
      D07461 Apraclonidine (INN)
      D01008 Apraclonidine hydrochloride (JAN/USP)
      D00605 Guanabenz acetate (JP19/USP)
      D00607 Guanadrel sulfate (USAN)
      D01952 L-Methylephedrine hydrochloride (JAN)
      D02034 Setiptiline maleate (JAN)
      D02109 dl-Methylephedrine hydrochloride (JP19)
      D02388 Levonordefrin (USP)
      D02407 Lidamidine hydrochloride (USAN)
      D02569 Sunepitron hydrochloride (USAN)
      D02972 Aptazapine maleate (USAN)
      D03002 Atipamezole (USAN/INN)
      D03672 Delequamine hydrochloride (USAN)
      D03702 Detomidine hydrochloride (USAN)
      D03887 Domazoline fumarate (USAN)
      D04026 Epinephryl borate (USP)
      D04124 Fadolmidine hydrochloride (USAN)
      D04223 Fluparoxan hydrochloride (USAN)
      D04375 Guanabenz (USAN/INN)
      D04883 Medetomidine hydrochloride (USAN)
      D05119 Napamezole hydrochloride (USAN)
      D05228 Octodrine (USAN/INN)
      D05637 Propylhexedrine (USP/INN)
      D05688 Racepinephrine (USP/INN)
      D05689 Racepinephrine hydrochloride (USP)
      D06344 Xylazine hydrochloride (USP)
      D07795 Detomidine (INN)
      D08029 Guanadrel (INN)
      D08126 Lidamidine (INN)
      D08165 Medetomidine (INN)
      D08206 Methylephedrine (BAN)
      D08444 Propylhexedrine hydrochloride
      D08487 Romifidine (INN)
      D08511 Setiptiline (INN)
      D08683 Xylazine (USP/INN)
      D08982 Racephedrine hydrochloride (USAN)
      D09842 dl-Methylephedrine saccharinate (JAN)
      D11320 Vatinoxan (USAN)
      D11321 Vatinoxan hydrochloride (USAN)
      D12934 Dibutepinephrine (USAN/INN)
      D12935 Dibutepinephrine hydrochloride (USAN)
    ADRA2A [HSA:150] [KO:K04138]
      D08031 Guanfacine (INN)
      D00606 Guanfacine hydrochloride (JAN/USP)
      D00560 Pimozide (JP19/USP/INN)
    ADRA2B [HSA:151] [KO:K04139]
      D04514 Imiloxan hydrochloride (USAN)
    ADRB [HSA:153 154 155] [KO:K04141 K04142 K04143]
      D00095 Epinephrine (USP/INN)
      D00996 Epinephrine hydrochloride (JAN)
      D02149 Epinephrine bitartrate (USP)
      D07931 Etilefrine (INN)
      D01573 Etilefrine hydrochloride (JP19)
      D08090 Isoprenaline (INN)
      D01390 Isoproterenol hydrochloride (USP)
      D02066 Isoproterenol sulfate (USP)
      D02150 l-Isoprenaline hydrochloride (JP19)
      D00076 Noradrenaline (JP19)
      D05206 Norepinephrine bitartrate (USP)
      D08284 Norepinephrine hydrochoride
      D09794 Norepinephrine hydrochloride (JAN)
      D02976 Arbutamine hydrochloride (USAN)
      D00124 Ephedrine (USP)
      D01386 Ephedrine hydrochloride (JP19/USP)
      D04018 Ephedrine sulfate (USP)
      D01277 Droxidopa (JP19/USAN/INN)
      D07156 Alprenolol (INN)
      D01182 Alprenolol hydrochloride (JP19/USAN)
      D08318 Oxprenolol (INN)
      D01806 Oxprenolol hydrochloride (JP19/USP)
      D00513 Pindolol (JP19/USP/INN)
      D08443 Propranolol (INN)
      D00483 Propranolol hydrochloride (JP19/USP)
      D07181 Mepindolol (INN)
      D07624 Carteolol (INN)
      D00599 Carteolol hydrochloride (JP19/USP)
      D07182 Tertatolol (INN)
      D08572 Tertatolol hydrochloride
      D07537 Bopindolol (INN)
      D01794 Bopindolol malonate (JAN)
      D07590 Bupranolol (INN)
      D01454 Bupranolol hydrochloride (JP19)
      D08074 Penbutolol (INN)
      D00602 Penbutolol sulfate (JP19/USP)
      D07183 Cloranolol (INN)
      D07184 Talinolol (INN)
      D08368 Phenylpropanolamine (INN)
      D01224 Phenylpropanolamine hydrochloride (JAN/USP)
      D05466 Phenylpropanolamine polistirex (USAN)
      D08449 Pseudoephedrine (INN)
      D00485 Pseudoephedrine hydrochloride (USP)
      D05648 Pseudoephedrine polistirex (USAN)
      D05649 Pseudoephedrine sulfate (USP)
      D02349 Dipivefrin (USAN)
      D01017 Dipivefrin hydrochloride (USP)
      D08115 Levobunolol (INN)
      D01025 Levobunolol hydrochloride (JAN/USP)
      D02374 Metipranolol (USAN/INN)
      D02081 Metipranolol hydrochloride
      D07496 Befunolol (INN)
      D01512 Befunolol hydrochloride (JAN)
      D01444 Bunitrolol hydrochloride (JAN)
      D01504 Bufetolol hydrochloride (JP19)
      D01691 Nipradilol (JAN/INN)
      D01795 Tilisolol hydrochloride (JAN)
      D01906 Dilevalol hydrochloride (JAN/USAN)
      D01952 L-Methylephedrine hydrochloride (JAN)
      D02109 dl-Methylephedrine hydrochloride (JP19)
      D02765 Adaprolol maleate (USAN)
      D02834 Alprenoxime hydrochloride (USAN)
      D03502 Cimaterol (USAN/INN)
      D03729 Dexpropranolol hydrochloride (USAN)
      D03759 Diacetolol hydrochloride (USAN)
      D04026 Epinephryl borate (USP)
      D04120 Exaprolol hydrochloride (USAN)
      D04190 Flestolol sulfate (USAN)
      D04888 Medroxalol (USAN/INN)
      D04889 Medroxalol hydrochloride (USAN)
      D05228 Octodrine (USAN/INN)
      D05345 Pamatolol sulfate (USAN)
      D05688 Racepinephrine (USP/INN)
      D05689 Racepinephrine hydrochloride (USP)
      D06014 Tazolol hydrochloride (USAN)
      D06162 Tiprenolol hydrochloride (USAN)
      D06176 Tolamolol (USAN/INN)
      D08206 Methylephedrine (BAN)
      D08598 Tilisolol (INN)
      D08982 Racephedrine hydrochloride (USAN)
      D09842 dl-Methylephedrine saccharinate (JAN)
      D09843 Beradilol monoethyl maleate (JAN)
      D12934 Dibutepinephrine (USAN/INN)
      D12935 Dibutepinephrine hydrochloride (USAN)
    ADRB1 [HSA:153] [KO:K04141]
      D02910 Amiodarone (USAN/INN)
      D00636 Amiodarone hydrochloride (JP19/USP)
      D02537 Dronedarone (INN)
      D03914 Dronedarone hydrochloride (USP)
      D03879 Dobutamine (USAN/INN)
      D00632 Dobutamine hydrochloride (JP19/USP)
      D03880 Dobutamine lactobionate (USAN)
      D03881 Dobutamine tartrate (USAN)
      D06328 Xamoterol (USAN)
      D06329 Xamoterol fumarate (USAN)
      D08600 Timolol (INN)
      D00378 Timolol (USAN)
      D00603 Timolol maleate (JP19/USP)
      D08525 Sotalol (INN)
      D01026 Sotalol hydrochloride (JAN/USP)
      D00432 Nadolol (JP19/USP/INN)
      D05587 Practolol (USAN)
      D02358 Metoprolol (USAN/INN)
      D00601 Metoprolol tartrate (JP19/USP)
      D00635 Metoprolol succinate (USP)
      D05011 Metoprolol fumarate (USP)
      D00235 Atenolol (JP19/USP/INN)
      D02338 Acebutolol (USAN/INN)
      D00597 Acebutolol hydrochloride (JP19/USP)
      D07526 Betaxolol (INN)
      D00598 Betaxolol hydrochloride (JP19/USP)
      D01369 Bevantolol hydrochloride (JAN/USAN)
      D02342 Bisoprolol (JAN/USAN/INN)
      D00634 Bisoprolol fumarate (JP19/USP)
      D07660 Celiprolol (INN)
      D01741 Celiprolol hydrochloride (JAN/USAN)
      D07916 Esmolol (INN)
      D00644 Esmolol hydrochloride (JAN/USP)
      D06646 Epanolol (USAN/INN)
      D01471 Esatenolol (JAN/INN)
      D05127 Nebivolol (USAN/INN)
      D06622 Nebivolol hydrochloride (USAN)
      D01847 Landiolol hydrochloride (JAN/USAN)
      D12410 Landiolol (USAN/INN)
      D08106 Labetalol (INN)
      D00600 Labetalol hydrochloride (JP19/USP)
      D00255 Carvedilol (JP19/USP/INN)
      D03415 Carvedilol phosphate (USAN)
      D01469 Amosulalol hydrochloride (JP19)
      D01492 Bucumolol hydrochloride (JP19)
      D01830 Arotinolol hydrochloride (JP19)
      D01903 Docarpamine (JAN/INN)
      D01958 Indenolol hydrochloride (JP19)
      D02389 Primidolol (USAN/INN)
      D02614 Denopamine (JAN/INN)
      D03177 Bunolol hydrochloride (USAN)
      D03195 Butopamine (USAN/INN)
      D03449 Cetamolol hydrochloride (USAN)
      D03490 Cicloprolol hydrochloride (USAN)
      D04708 Levdobutamine lactobionate (USAN)
      D04710 Levobetaxolol hydrochloride (USAN)
      D07451 Amosulalol (INN)
      D07465 Arotinolol (INN)
      D08078 Indenolol (INN)
    ADRB2 [HSA:154] [KO:K04142]
      D03891 Dopexamine (USAN/INN)
      D03892 Dopexamine hydrochloride (USAN)
      D08092 Isoxsuprine (INN)
      D01748 Isoxsuprine hydrochloride (JP19/USP)
      D08093 Isoxsuprine lactate
      D08600 Timolol (INN)
      D00378 Timolol (USAN)
      D00603 Timolol maleate (JP19/USP)
      D08525 Sotalol (INN)
      D01026 Sotalol hydrochloride (JAN/USP)
      D00432 Nadolol (JP19/USP/INN)
      D08106 Labetalol (INN)
      D00600 Labetalol hydrochloride (JP19/USP)
      D00255 Carvedilol (JP19/USP/INN)
      D03415 Carvedilol phosphate (USAN)
      D02359 Ritodrine (USAN/INN)
      D01263 Ritodrine hydrochloride (JP19/USP)
      D04157 Fenoterol (USAN/INN)
      D01428 Fenoterol hydrobromide (JAN)
      D08300 Orciprenaline (INN)
      D00685 Metaproterenol sulfate (USP)
      D04954 Metaproterenol polistirex (USAN)
      D02147 Albuterol (USP)
      D00683 Albuterol sulfate (USP)
      D08570 Terbutaline (INN)
      D00688 Terbutaline sulfate (JP19/USP)
      D05730 Rimiterol hydrobromide (USAN)
      D08039 Hexoprenaline (INN)
      D02396 Hexoprenaline sulfate (USAN)
      D04625 Isoetharine (USP)
      D02093 Isoetharine hydrochloride (USP)
      D04626 Isoetharine mesylate (USP)
      D08387 Pirbuterol (INN)
      D00686 Pirbuterol acetate (USAN)
      D01349 Pirbuterol hydrochloride (JAN/USAN)
      D08629 Tretoquinol (INN)
      D01978 Trimetoquinol hydrochloride
      D05037 Trimetoquinol hydrochloride hydrate (JP19)
      D03402 Carbuterol hydrochloride (USAN)
      D02151 Tulobuterol (JP19/INN)
      D01362 Tulobuterol hydrochloride (JP19)
      D05792 Salmeterol (USAN/INN)
      D00687 Salmeterol xinafoate (JAN/USP)
      D07990 Formoterol (INN)
      D01373 Formoterol fumarate (USP)
      D05277 Formoterol fumarate hydrate (JP19)
      D07713 Clenbuterol (INN)
      D01360 Clenbuterol hydrochloride (JAN/USP)
      D08474 Reproterol (INN)
      D05718 Reproterol hydrochloride (USAN)
      D08424 Procaterol (INN)
      D02404 Procaterol hydrochloride (USAN)
      D05366 Procaterol hydrochloride hydrate (JP19)
      D07534 Bitolterol (INN)
      D00684 Bitolterol mesylate (USAN)
      D09318 Indacaterol (USAN/INN)
      D09319 Indacaterol maleate (JAN/USAN)
      D11009 Indacaterol acetate (JAN)
      D10145 Olodaterol (USAN/INN)
      D10020 Olodaterol hydrochloride (JAN/USAN)
      D01635 Methoxyphenamine hydrochloride (JAN)
      D07377 Bambuterol (INN)
      D07489 Bambuterol hydrochloride
      D01469 Amosulalol hydrochloride (JP19)
      D01492 Bucumolol hydrochloride (JP19)
      D01589 Mabuterol hydrochloride (JAN)
      D01830 Arotinolol hydrochloride (JP19)
      D01835 Clorprenaline hydrochloride (JAN/USAN)
      D01958 Indenolol hydrochloride (JP19)
      D02281 Levalbuterol hydrochloride (USP)
      D02981 Arformoterol tartrate (USAN)
      D03170 Bucindolol hydrochloride (USAN)
      D03177 Bunolol hydrochloride (USAN)
      D03198 Butoxamine hydrochloride (USAN)
      D03587 Colterol mesylate (USAN)
      D04072 Etafedrine hydrochloride (USAN)
      D04701 Levalbuterol sulfate (USAN)
      D04703 Levalbuterol tartrate (USAN)
      D04953 Metalol hydrochloride (USAN)
      D05476 Picumeterol fumarate (USAN)
      D05691 Ractopamine hydrochloride (USP)
      D05832 Sibenadet hydrochloride (USAN)
      D05902 Soterenol hydrochloride (USAN)
      D06374 Zinterol hydrochloride (USAN)
      D06562 Bedoradrine sulfate (USAN)
      D07451 Amosulalol (INN)
      D07463 Arformoterol (INN)
      D07465 Arotinolol (INN)
      D07608 Carazolol (INN)
      D08078 Indenolol (INN)
      D08124 Levosalbutamol (INN)
      D08945 Milveterol hydrochloride (USAN)
      D09696 Vilanterol (USAN/INN)
      D09697 Vilanterol trifenatate (JAN/USAN)
      D10219 Abediterol (USAN/INN)
      D10220 Abediterol napadisylate (USAN)
      D10545 Batefenterol (USAN)
      D10546 Batefenterol succinate (USAN)
      D11900 Navafenterol (USAN)
      D11901 Navafenterol saccharinate (USAN)
    ADRB3 [HSA:155] [KO:K04143]
      D09535 Mirabegron (JAN/USAN/INN)
      D10433 Vibegron (JAN/USAN/INN)
      D02702 Talibegron hydrochloride (USAN)
      D05879 Solabegron hydrochloride (USAN)
      D08850 Amibegron (USAN/INN)
      D08851 Amibegron hydrochloride (USAN)
      D09344 Fasobegron (INN)
      D09732 Ritobegron ethyl hydrochloride (JAN)
  Dopamine
    DRD [HSA:1812 1813 1814 1815 1816] [KO:K04144 K04145 K04146 K04147 K05840]
      D07870 Dopamine (INN)
      D00633 Dopamine hydrochloride (JP19/USP)
      D03891 Dopexamine (USAN/INN)
      D03892 Dopexamine hydrochloride (USAN)
      D00059 Levodopa (JP19/USP/INN)
      D02676 Oxiperomide (USAN/INN)
      D04097 Etilevodopa (USAN/INN)
      D09886 Dexpramipexole (USAN/INN)
      D09887 Dexpramipexole dihydrochloride (USAN)
      D11839 Foslevodopa (JAN/USAN/INN)
    DRD1 [HSA:1812] [KO:K04144]
      D04488 Ibopamine (USAN/INN)
      D08057 Ibopamine hydrochloride
      D07946 Fenoldopam (INN)
      D00613 Fenoldopam mesylate (USP)
      D07460 Apomorphine (BAN)
      D02004 Apomorphine hydrochloride (USP)
      D08339 Pergolide (INN)
      D00502 Pergolide mesylate (USP)
      D07065 Acepromazine (INN)
      D02604 Acepromazine maleate (USP)
      D00788 Acetophenazine maleate (USAN)
      D08385 Pipotiazine (INN)
      D02680 Pipotiazine palmitate (USAN)
      D01044 Flupentixol (INN)
      D02236 Flupentixol dihydrochloride (JAN)
      D07976 Flupentixol decanoate
      D02613 Clopenthixol (USAN)
      D00790 Chlorprothixene (JAN/USAN/INN)
      D02162 Chlorprothixene hydrochloride (JAN)
      D07686 Chlorprothixene acetate
      D07687 Chlorprothixene citrate
      D03556 Zuclopenthixol (INN)
      D08691 Zuclopenthixol acetate
      D08692 Zuclopenthixol decanoate
      D08693 Zuclopenthixol dihydrochloride
      D01903 Docarpamine (JAN/INN)
      D02641 Butaclamol hydrochloride (USAN)
      D02644 Carphenazine maleate (USAN)
      D02775 Adrogolide hydrochloride (USAN)
      D03494 Ciladopa hydrochloride (USAN)
      D03937 Ecopipam hydrochloride (USAN)
      D10329 Zicronapine (USAN/INN)
      D10495 Zicronapine succinate (USAN)
      D11431 Tavapadon (USAN/INN)
      D11822 Mevidalen hydroxybenzoate (USAN)
      D11826 Mevidalen (USAN)
      D12766 Razpipadon (USAN/INN)
      D13239 Glovadalen (USAN/INN)
    DRD2 [HSA:1813] [KO:K04145]
      D00726 Metoclopramide (JP19/INN)
      D02213 Metoclopramide hydrochloride (JAN)
      D05008 Metoclopramide hydrochloride (USP)
      D01745 Domperidone (JP19/USAN/INN)
      D07868 Domperidone maleate
      D07101 Bromopride (INN)
      D07102 Alizapride (INN)
      D07563 Alizapride hydrochloride
      D03534 Clebopride (USAN)
      D01742 Clebopride malate (JP19)
      D08094 Itopride (INN)
      D02729 Itopride hydrochloride (JAN)
      D05010 Metopimazine (USAN/INN)
      D04488 Ibopamine (USAN/INN)
      D08057 Ibopamine hydrochloride
      D03165 Bromocriptine (USAN/INN)
      D00780 Bromocriptine mesylate (USP)
      D08132 Lisuride (INN)
      D01462 Lisuride maleate (JAN)
      D00987 Cabergoline (JP19/USP/INN)
      D07217 Quinagolide (INN/BAN)
      D08457 Quinagolide hydrochloride (BAN)
      D01348 Terguride (JAN/INN)
      D07460 Apomorphine (BAN)
      D02004 Apomorphine hydrochloride (USP)
      D08339 Pergolide (INN)
      D00502 Pergolide mesylate (USP)
      D07836 Dihydroergocryptine mesilate
      D08489 Ropinirole (USAN/INN)
      D00784 Ropinirole hydrochloride (JAN/USP)
      D05575 Pramipexole (USAN/INN)
      D00559 Pramipexole dihydrochloride (USP)
      D07305 Piribedil (INN)
      D05768 Rotigotine (JAN/USAN/INN)
      D00270 Chlorpromazine (USP/INN)
      D00789 Chlorpromazine hydrochloride (JP19/USP)
      D03274 Chlorpromazine hibenzate (JAN)
      D04034 Chlorpromazine phenolphthalinate (JAN)
      D09819 Chlorpromazine tannate (JAN)
      D00403 Methotrimeprazine (USP)
      D01520 Levomepromazine hydrochloride (JAN/USAN)
      D02248 Levomepromazine maleate (JP19/USAN)
      D08430 Promazine (INN)
      D00797 Promazine hydrochloride (USP)
      D07065 Acepromazine (INN)
      D02604 Acepromazine maleate (USP)
      D00390 Triflupromazine (USP/INN)
      D00800 Triflupromazine hydrochloride (JAN/USP)
      D07977 Fluphenazine (INN)
      D00791 Fluphenazine hydrochloride (JAN/USP)
      D00792 Fluphenazine enanthate (JP19/USP)
      D00793 Fluphenazine decanoate (JAN/USP)
      D02163 Fluphenazine maleate (JAN)
      D00503 Perphenazine (JP19/USP/INN)
      D02037 Perphenazine maleate (JP19)
      D04038 Perphenazine fendizoate (JAN)
      D04965 Perphenazine hydrochloride
      D08341 Perphenazine decanoate
      D08342 Perphenazine enantate
      D00493 Prochlorperazine (JAN/USP/INN)
      D00479 Prochlorperazine maleate (JP19/USP)
      D02022 Prochlorperazine mesilate (JAN)
      D02609 Prochlorperazine edisylate (USP)
      D08636 Trifluoperazine (INN)
      D00799 Trifluoperazine hydrochloride (JAN/USP)
      D01448 Trifluoperazine maleate (JAN)
      D00788 Acetophenazine maleate (USAN)
      D08585 Thioproperazine (INN)
      D01447 Thioproperazine mesilate (JAN)
      D01412 Perazine maleate (JAN)
      D01860 Perazine dimalonate (JAN)
      D02608 Perazine fendizoate (JAN)
      D01485 Propericiazine (JAN)
      D00373 Thioridazine (USP/INN)
      D00798 Thioridazine hydrochloride (JP19/USP)
      D02671 Mesoridazine (USAN/INN)
      D00795 Mesoridazine besylate (USP)
      D08385 Pipotiazine (INN)
      D02680 Pipotiazine palmitate (USAN)
      D00136 Haloperidol (JP19/USP/INN)
      D01898 Haloperidol decanoate (JAN/USP)
      D08035 Haloperidol lactate
      D02625 Trifluperidol (USAN/INN)
      D08637 Trifluperidol hydrochloride
      D07309 Melperone (INN)
      D08172 Melperone hydrochloride
      D02623 Moperone (INN)
      D01105 Moperone hydrochloride (JAN)
      D02622 Pipamperone (USAN/INN)
      D01482 Pipamperone hydrochloride (JAN)
      D01101 Bromperidol (JAN/USAN/INN)
      D02626 Bromperidol decanoate (USAN)
      D02627 Benperidol (USAN/INN)
      D00308 Droperidol (JP19/USP/INN)
      D11169 Lumateperone (USAN/INN)
      D11170 Lumateperone tosylate (USAN)
      D08226 Molindone (INN)
      D00796 Molindone hydrochloride (USP)
      D00561 Sertindole (USAN/INN)
      D08687 Ziprasidone (INN)
      D01939 Ziprasidone hydrochloride (USP)
      D02100 Ziprasidone mesylate (USAN)
      D04820 Lurasidone hydrochloride (JAN/USAN)
      D01044 Flupentixol (INN)
      D02236 Flupentixol dihydrochloride (JAN)
      D07976 Flupentixol decanoate
      D02613 Clopenthixol (USAN)
      D00790 Chlorprothixene (JAN/USAN/INN)
      D02162 Chlorprothixene hydrochloride (JAN)
      D07686 Chlorprothixene acetate
      D07687 Chlorprothixene citrate
      D00374 Thiothixene (USP)
      D02612 Thiothixene hydrochloride (USP)

This hierarchy is Target-based Classification of Drugs.
KEGG BRITE hierarchy br08310
